Organism: Homo sapiens
Category: Drug Action

Description:
Polythiazide is an oral diuretic drug that acts in the kidney, specifically in the distal convoluted tubule of the nephron. It is used to decrease edema and decrease blood pressure. In the distal convoluted tubule (DCT), the regulation of ions such as sodium, potassium, calcium, chloride, and magnesium occurs. In epithelial cells of the DCT, the basolateral membrane consists of the Na+/K+ ATPase, which pumps Na+ into the interstitium-blood area and K+ into the epithelial cell; the Na+/Ca2+ exchanger, which pumps Na+ into the cell and Ca2+ into the interstitium-blood; and the chloride transporter which transports chloride into the interstitium-blood. The apical membrane contains a calcium channel that transports calcium from the lumen into the epithelial cell, a potassium channel that transports K+ out of the epithelial cell, and a Na+/Cl- cotransporter which transports Na+ and Cl- into the epithelial cell. Polythiazide targets this Na+/Cl- cotransporter. Polythiazide is transported from the blood into the epithelial cells, then is transported into the urine through the multidrug-resistant associated protein-4. In the lumen, it has access to the Na+/Cl- transporter and inhibits it preventing Na+ reabsorption. The inhibition of Na+ reabsorption results in a low cytosolic concentration of Na+ and increases the solute concentration of the lumen. This decreases the lumen-epithelial cell concentration gradient and as a result, less water would be reabsorbed from the urine. This effect is valued in conditions such as hypertension because it allows more water to be excreted in urine rather than be absorbed in the blood which increases blood volume. Side effects such as low blood sodium/potassium, weight loss, nausea, vomiting, cramping, diarrhea, constipation, dizziness, vertigo, yellowing of skin or eyes (jaundice), numbness and tingling, sensitivity to light, headache, rash, hives, muscle spasm, high blood sugar, weakness or restlessness can occur from taking polythiazide. This drug is administered as an oral tablet.

Proteins:
Aquaporin-2 (AQP2, P41181); Transient receptor potential cation channel subfamily V member 5 (TRPV5, Q9NQA5); ATP-binding cassette sub-family C member 8 (ABCC8, Q09428); ATP-sensitive inward rectifier potassium channel 8 (KCNJ8, Q15842); ATP-sensitive inward rectifier potassium channel 11 (KCNJ11, Q14654); ATP-binding cassette sub-family C member 9 (ABCC9, O60706); Sodium/calcium exchanger 3 (SLC8A3, P57103); Chloride channel protein ClC-Ka (CLCNKA, P51800); Sodium/potassium-transporting ATPase subunit alpha-1 (ATP1A1, P05023); Sodium/potassium-transporting ATPase subunit alpha-2 (ATP1A2, P50993); Sodium/potassium-transporting ATPase subunit alpha-3 (ATP1A3, P13637); Sodium/potassium-transporting ATPase subunit alpha-4 (ATP1A4, Q13733); Sodium/potassium-transporting ATPase subunit beta-1 (ATP1B1, P05026); Sodium/potassium-transporting ATPase subunit beta-2 (ATP1B2, P14415); Sodium/potassium-transporting ATPase subunit beta-3 (ATP1B3, P54709); Sodium/potassium-transporting ATPase subunit gamma (FXYD2, P54710); Multidrug resistance-associated protein 4 (ABCC4, O15439); Solute carrier family 22 member 6 (SLC22A6, Q4U2R8); ATPase, (Na+)/K+ transporting, beta 4 polypeptide; Transporter

Genes in the diagram:
SLC12A3

Compounds and other labels in the diagram:
Calcium; Chloride ion; Polythiazide; Potassium; Sodium; Water

References:
PMID 9048343, PMID 15509592, PMID 16120822, PMID 18768590, PMID 10945469, PMID 11549322, PMID 21671119, PMID 16554811, PMID 7716548, PMID 8595887, PMID 9573340

Pathway: Polythiazide Diuretic Action Pathway (SMP0123144, PW124490)